# MetJ regulon

Organism: Psychromonas ingrahamii 37
Source: RegPrecise 3
Regulator type: Transcription factor
Regulation mode: repressor
Size: 6 genes in 4 operons
Method: comparative genomics reconstruction; positions are relative to the first gene's start codon

Regulated operons:
- metK. Site: AGACGTCT-(0)-AGATGTAA at -58 (score 6.3). Genes: metK (Ping_3227): S-adenosylmethionine synthetase (EC 2.5.1.6).
- metJ. Site: AGACATCT-(0)-AGCCCTCT at -85 (score 7). Genes: metJ (Ping_0060): S-adenosylmethionine-responsive transcriptional repressor MetJ.
- metN-metI-metQ. Site: AGACGTCT-(0)-ATACGGCT at -106 (score 7.2). Genes: metN (Ping_3538): Methionine ABC transporter ATP-binding protein; metI (Ping_3537): Methionine ABC transporter permease protein; metQ (Ping_3536): Methionine ABC transporter substrate-binding protein.
- metA. Site: AGACTTCT-(0)-GGATGTCC at -52 (score 6.8). Genes: metA (Ping_0112): Homoserine O-succinyltransferase (EC 2.3.1.46).

Biological process: Methionine metabolism; Methionine biosynthesis
Effector: S-adenosylmethionine
Regulator family: MetJ
Regulator locus tag: Ping_0060
Regulog: MetJ - Psychromonadaceae/Aeromonadales
